increased，Vascular endothelial dysfunction
Key event 1928, AOP-Wiki

Level of organisation: Tissue
Upstream events: Activation of inflammation pathway; Activation, Dll4-Notch pathway; Increase, Apoptosis; Increase, Mitochondrial dysfunction; Activation of MMP-2 MMP-9; Activation of angiopoietin like protein 4; Activation of Angiogenic cytokines; Abnormal expression of NO; Activated ANG/Tie2 pathway; Activated BMP/TGF-beta pathway; Activated Wnt/Frizzled pathway; KE4 : Uncoupling, eNOS; Activated AKT/ERK/PI3K pathway; Inhibition VEGF/VEGFR pathway; The NO synthase pathway activation; Ferroptosis related pathways activation
Downstream events: Angiogenesis dysfunction; Impaired Platelet Aggregation; Vascular barrier disruption; Increase, Vascular disrupting effects

Part of:
- Nrf2 inhibition leading to vascular disrupting effects via inflammation pathway (AOP 507, as key event)
- Nrf2 inhibition leading to vascular disrupting effects through activating HIF1α, Semaphorin 6A, and Dll4-Notch pathway (AOP 508, as key event)
- Nrf2 inhibition leading to vascular disrupting effects through activating apoptosis signal pathway and mitochondrial dysfunction (AOP 509, as key event)
- Demethylation of PPAR promotor leading to vascular disrupting effects (AOP 510, as key event)
- The AOP framework on ROS-mediated oxidative stress induced vascular disrupting effects (AOP 511, as key event)
- Adverse outcome pathway of PFAS-induced vascular disrupting effects  via activating oxidative stress related pathways (AOP 538, as key event)